Pathway figure: Interrelation between the renin–angiotensin system (RAS) and the apelin system
Paper: The Apelinergic System in Kidney Disease: Novel Perspectives. Sara Saladich-Cavallé, et al. Int J Mol Sci. 2026 Jan;27(1). PMC12785970, F2
Possible Homo sapiens genes, matched automatically to the figure's text: ACE, FURIN, ACE2, APLNR

Caption: Interrelation between the renin–angiotensin system (RAS) and the apelin system. In the RAS system, angiotensinogen is converted to angiotensin I by the action of renin, which is then transformed to angiotensin II by ACE. ACE2 can convert angiotensin II to Ang-(1-7), triggering opposite effects in the renal system. The active forms of apelin interact with APLNR, activating different biological responses. The active forms apelin-13 and Pyr-apelin-13 upregulate ACE2 expression. However, ACE2 cleaves the C-terminal phenylalanine of apelin peptides (apelin-13 and Pyr-apelin-13), producing low-activity forms of apelin (apelin-12 and Pyr-apelin-12). This generates a negative feedback loop that connects the apelin system with the RAS pathway. Dashed lines: Receptor interaction
